Text mining of the figure suggests these Homo sapiens genes: SRC, STAT3, EIF2AK2, RUNX2, E2F1, MTOR, DEDD
Text mining of the figure suggests these Mus musculus genes: Src, Stat3, Eif2ak2, Runx2, E2f1, Mtor, Dedd

Caption: Signaling pathways at the crossroad between autophagy and EMT. During cancer progression, TGFβ activates several pathways. In the early phases of tumor development, TGFβ promotes the expression of pro-autophagic genes (ATGs) through the activation of the p38 and JNK pathways and through the induction of pRB/E2F1 transcriptional activity. On the other hand, during later phases of tumor progression, TGFβ-mediated activation of the PI3K–AKT–mTOR pathway has been linked to promotion of EMT and to inhibition of autophagy through inhibition of ULK1. During EMT, TGFβ also induces the expression of the mesenchymal marker CDH6, through the activity of the RUNX2 transcription factor. Changes in the ECM interaction properties of the cells lead to Integrin activation. the PI3K–AKT–mTOR and FAK–SRC axis are activated by Integrins and mediate the translation of mechanical and environmental stimuli within the cells. The FAK–Src pathway leads to FA turnover and actin polymerization, promoting the acquisition of a mesenchymal phenotype. IL-6 overexpression results in the activation of STAT3 that is able to sequestrate EIF2AK2, not allowing the phosphorylation of the pro-autophagic factor eIF2α. Moreover, STAT3 induces the expression of the EMT-promoting transcription factors TWIST, SNAIL and SLUG, also stimulating an autocrine signal through the upregulation of IL-6. Autophagy and EMT can also regulate each other. DEDD interacts with the autophagic-promoting complex PI3K-III/BCN1, leading to autophagy-mediated degradation of TWIST, SNAIL and SLUG thus attenuating EMT. In turn, EMT can enhance autophagy to help survive stressful conditions, escape immune surveillance and overcome cell death
Paper: Autophagy and epithelial–mesenchymal transition: an intricate interplay in cancer. Mila Gugnoni, et al. Cell Death Dis. 2016 Dec;7(12):e2520. PMC5260980, F4
Pathway figure: Signaling pathways at the crossroad between autophagy and EMT
